mandelate degradation I

Source: MetaCyc pathway diagram

Processes:
1. (R)-mandelate => (S)-mandelate
   catalysed by: MdlA (inhibited by α-phenylglycidate)
2. (S)-mandelate + A => A(H2) + phenylglyoxylate
   catalysed by: MdlB [membrane]
3. phenylglyoxylate + H+ => CO2 + benzaldehyde
   catalysed by: MdlC
4. H2O + benzaldehyde + NADP+ => benzoate + 2 H+ + NADPH
   catalysed by: MdlD
5. benzaldehyde + NAD+ + H2O => 2 H+ + NADH + benzoate
   catalysed by: XylC; NtnC; benzaldehyde dehydrogenase / benzaldehyde oxidase (inhibited by Cu2+); benzaldehyde dehydrogenase (inhibited by benzaldehyde [mitochondrion]); 4-hydroxybenzaldehyde dehydrogenase

Identifier: PWY-1501
